# Adenylyl cyclase complex

Organism: Homo sapiens

## Subunits
Adenylate cyclase type 1 (ADCY1, UniProt Q08828), EC 4.6.1.1. This is a calmodulin-sensitive adenylyl cyclase. May be involved in regulatory processes in the central nervous system. It may play a role in memory acquisition and learning.
Adenylate cyclase type 2 (ADCY2, UniProt Q08462), EC 4.6.1.1. This is a membrane-bound, calmodulin-insensitive adenylyl cyclase.
Adenylate cyclase type 3 (ADCY3, UniProt O60266), EC 4.6.1.1. Mediates odorant detection (possibly) via modulation of intracellular cAMP concentration.
Adenylate cyclase type 5 (ADCY5, UniProt O95622), EC 4.6.1.1. This is a membrane-bound, calcium-inhibitable adenylyl cyclase.
Adenylate cyclase type 6 (ADCY6, UniProt O43306), EC 4.6.1.1. Membrane-bound, calcium-inhibitable adenylyl cyclase (By similarity).
Adenylate cyclase type 7 (ADCY7, UniProt P51828), EC 4.6.1.1. This is a membrane-bound, calcium-inhibitable adenylyl cyclase.
Adenylate cyclase type 8 (ADCY8, UniProt P40145), EC 4.6.1.1. This is a membrane-bound, calcium-stimulable adenylyl cyclase. May be involved in learning, in memory and in drug dependence (By similarity).
Adenylate cyclase type 9 (ADCY9, UniProt O60503), EC 4.6.1.1. May play a fundamental role in situations where fine interplay between intracellular calcium and cAMP determines the cellular function. May be a physiologically relevant docking site for calcineurin (By similarity).
Adenylate cyclase type 4 (ADCY4, UniProt Q8NFM4), EC 4.6.1.1. This is a membrane-bound, calmodulin-insensitive adenylyl cyclase (By similarity).

## Reactions catalysed
Adenosine triphosphate => cAMP + Pyrophosphate

## Regulation
Guanine nucleotide-binding protein subunit beta-5 inhibits (-) Adenylyl cyclase complex